Gene cluster studied by experiment.
Organism: Bacteroides cellulosilyticus
Genome: CP012801.1, 970841-992635
Loci: BcellWH2_00952-BcellWH2_00960
Evidence: RNA-Seq
PMID: 23976882

Genes in order:

BcellWH2_00952 (tmoS_3), 1-4128 (+): transcription factor, HTH_AraC,HTH_AraC,DBD-SUPERFAMILY + 0036286,DBD-SUPERFAMILY + 0035607
BcellWH2_00953, 4199-6778 (-): CAZyme, GH115
BcellWH2_00954, 7147-10287 (+): transporter, TC 1.B.14.6.1
BcellWH2_00955, 10331-12181 (+): SusD family protein
BcellWH2_00956, 12214-15039 (+): transporter, TC 1.B.14.6.1
BcellWH2_00957, 15067-16824 (+): SusD family protein
BcellWH2_00958, 16861-17895 (+): hypothetical protein
BcellWH2_00959, 17930-20143 (+): CAZyme, GH10
BcellWH2_00960 (xynC_1), 20155-21795 (+): CAZyme, GH30_8

Together, these records describe xylan degradation locus of Bacteroides cellulosilyticus (PUL0533).